Pathway figure: Stimulus-Responsive Afterglow Carbon Dots from Internal Mechanism to Potential Application
Paper: Stimulus-Responsive Afterglow Carbon Dots from Internal Mechanism to Potential Application. Chongye Xia, et al. Nanomaterials (Basel). 2025 Dec;15(23). PMC12693442, F4

Caption: (a) Design strategy for uCDs@SiO2/NaOH composites and the mechanism of their thermally enhanced DF emission [79]; (b) Preparation process of thermoresponsive CDs and corresponding Jablonski diagram of the luminescence pathways in levofloxacin and CDs [80]; (c) Synthesis route and operating mechanism of temperature-responsive stimulated red phosphorescent materials, along with the proposed phosphorescence mechanism in CDs-PMMA composites [81]
